PEX22 (SGD:S000000051)
GO-CAM causal activity model. Organism: Saccharomyces cerevisiae S288C.

Annotated activities:
- PEX22 acts in positive regulation of protein ubiquitination (input PEX4) [direct assay: PMID 25162638]
- PEX22 acts in positive regulation of protein autoubiquitination (input PEX4) [direct assay: PMID 25162638]
- PEX22 acts in protein import into peroxisome matrix, receptor recycling (input PEX5) [mutant phenotype: PMID 17452527]
- PEX22 has ubiquitin-protein transferase activator activity; input PEX4 [direct assay: PMID 22085930]
Other statements:
- PEX22 (located in cytoplasm) [high throughput direct assay: PMID 24390141]